BAY 58-2667
Sus scrofa, Comparative Toxicogenomics Database, MeSH C480588

Interactions in context:
- BAY 58-2667 inhibits the reaction [1H-(1,2,4)oxadiazolo(4,3-a)quinoxalin-1-one results in increased degradation of GUCY1A1 protein] (PMID 19466990)
- BAY 58-2667 inhibits the reaction [1H-(1,2,4)oxadiazolo(4,3-a)quinoxalin-1-one results in increased degradation of GUCY1B1 protein] (PMID 19466990)

Effects on cell and tissue processes:
- [BAY 58-2667 co-treated with 1H-(1,2,4)oxadiazolo(4,3-a)quinoxalin-1-one] results in increased positive regulation of guanylate cyclase activity, in Endothelial Cells, Cells, Cultured (PMID 19466990)
